Relations of Homo sapiens PTPRVP in Comparative Toxicogenomics Database, through Pathway Commons

PTPRVP is affected by propanal [PMID 26079696]; sodium arsenite [PMID 34032870].